EC 4.2.1.20: tryptophan synthase (BRENDA) (part 3 of 7)
Reaction: 1-C-(indol-3-yl)glycerol 3-phosphate = indole + D-glyceraldehyde 3-phosphate
Variants in Salmonella enterica subsp. enterica serovar Typhimurium: R141A (forms a bienzyme complex with impaired allosteric communication, impaired beta-site catalytic acitivity, the Na+ form of the alpha-site of the mutant is no longer activated by the formation of the alpha-aminoacrylate Schiff base at the beta-site, no restoration by NH4+ or Cs+) [Ferrari 2003]; G181P (site-directed mutagenesis, replacement of an alphaloop6 residue, loss of the hydrogen bond between residues alphaG181 and betaS178 does not influence the intersubunit catalytic activity, but completely abolishes ligand-induced intersubunit signaling, stabilization of the inactive open conformation of the alpha-active site) [Raboni 2003]; S178P (site-directed mutagenesis, replacement of an betahelix6 residue, loss of the hydrogen bond between residues alphaG181 and betaS178 does not influence the intersubunit catalytic activity, but completely abolishes ligand-induced intersubunit signaling, stabilization of the inactive open conformation of the alpha-active site) [Raboni 2003]; F280A (beta-subunit dimers, unaltered activity compared to the wild-type enzyme) [Rondard 2000]; F280G (beta-subunit dimers, 72% reduced activity compared to the wild-type enzyme) [Rondard 2000]; F280P (beta-subunit dimers, 94% reduced activity compared to the wild-type enzyme) [Rondard 2000]; G281A (beta-subunit dimers, 46% reduced activity compared to the wild-type enzyme) [Rondard 2000]; H273A (beta-subunit dimers, 2fold increased activity compared to the wild-type enzyme) [Rondard 2000]; I278A (beta-subunit dimers, 70% reduced activity compared to the wild-type enzyme) [Rondard 2000]; I278A/K283A (beta-subunit dimers, 92% reduced activity compared to the wild-type enzyme) [Rondard 2000]; I278V (beta-subunit dimers, 7% reduced activity compared to the wild-type enzyme) [Rondard 2000]; I278V/K283A (beta-subunit dimers, 35% reduced activity compared to the wild-type enzyme) [Rondard 2000]; K283A (beta-subunit dimers, 41% reduced activity compared to the wild-type enzyme) [Rondard 2000]; M282A (beta-subunit dimers, 61% reduced activity compared to the wild-type enzyme) [Rondard 2000]; M282P (beta-subunit dimers, inactive mutant) [Rondard 2000]; R275A (beta-subunit dimers, 37% reduced activity compared to the wild-type enzyme) [Rondard 2000]; V276A (beta-subunit dimers, 46% reduced activity compared to the wild-type enzyme) [Rondard 2000]; V276A/K283A (beta-subunit dimers, 48% reduced activity compared to the wild-type enzyme) [Rondard 2000]
Variants in Salmonella enterica subsp. enterica serovar Typhimurium: Y279A (beta-subunit dimers, 50% reduced activity compared to the wild-type enzyme) [Rondard 2000]; Y279F (beta-subunit dimers, 33% reduced activity compared to the wild-type enzyme) [Rondard 2000]; Y279L (beta-subunit dimers, 48% reduced activity compared to the wild-type enzyme) [Rondard 2000]; Y279P (beta-subunit dimers, 46% reduced activity compared to the wild-type enzyme) [Rondard 2000]; H86L (site-directed mutagenesis, exchange of His86, located adjacent to beta subunit Lys87, which forms an intermediate with the pyridoxal 5'-phosphate, leads to 20fold reduced binding of the cofactor and reduced formation the reaction intermediate, altered pH-profile) [Ro 1999b]; D56A (site-directed mutagenesis, mutation in the alpha-subunit, replacement of the residue, which builds a salt bridge to the alpha-subunit, has deleterious effects, which can be repaired by increased temperature in combination with CsCl or NaCl plus alpha-glycerol 3-phosphate, an alpha-ligand, alteration of temperature dependence of the enzyme complex) [Fan 2000b]; K167T (site-directed mutagenesis, mutation in the beta-subunit, replacement of the residue, which builds a salt bridge to the alpha-subunit, has deleterious effects, which can be repaired by increased temperature in combination with CsCl or NaCl plus alpha-glycerol 3-phosphate, an alpha-ligand, alteration of temperature dependence of the enzyme complex) [Fan 2000b]; A169L/C170W (mutants of beta-subunit residues, altered kinetic properties and conformation) [Weyand 2000]; S178P (site-directed mutagenesis, molecular modeling of the structural effects caused by the mutation, hydrogen bond with alphaGlu181 is interrupted, 2fold decreased activity of the beta-subunit, not affected, in contrast to the wild-type, by allosteric effectors indole-3-acetylglycine and DL-alpha-glycerol-3-phosphate in the beta-reaction, weaker binding of Na+) [Marabotti 2001]; T183V (site-directed mutagenesis, isosteric alpha-subunit mutant, exchange of a highly conserved residue, strongly impaired allosteric alpha-beta communication, 100fold reduced alpha-reaction activity, beta-reaction activity is not affected, effects are due to a missing hydrogen bind between alphaT183 and the catalytic residue alphaAsp60) [Kulik 2002]; D305A (much broader substrate specificity for nucleophiles than the wild type enzyme) [Phillips 2008a]; E109D (modest but significant effects of 40 to 2000fold on the conformational equilibrium) [Phillips 2008a]
Variants in Salmonella enterica subsp. enterica serovar Typhimurium: G181A (2fold decrease of activity compared to the wild type enzyme) [Spyrakis 2006]; G181F (mutant shows a significant change in the alphaloop6 structure) [Spyrakis 2006]; G181P (mutant shows a significant change in the alphaloop6 structure) [Spyrakis 2006]; G181V (mutant shows a significant change in the alphaloop6 structure) [Spyrakis 2006]; D124A (mutation significantly perturbs the secondary and tertiary structure) [Yang 2007]; D130A (mutation significantly perturbs the secondary and tertiary structure) [Yang 2007]; D46A (mutation significantly perturbs the secondary and tertiary structure) [Yang 2007]; D305A (mutations that affects the allosteric equilibrium also has a dramatic effect on the reaction volume (DELTA V0)) [Phillips 2010]; E109D (mutations that affects the allosteric equilibrium also has a dramatic effect on the reaction volume (DELTA V0)) [Phillips 2010]; D13N/F22C/T24A/K35E/D46N/D56N/P62S/E90K/G98C/L177D/Q210L/A222T (the mutant shows phosphoribosylanthranilate isomerase activity) [Evran 2012]; D13N/F22C/T24A/K35E/D56N/P62S/E90K/G98C/L144I/L177D/Q210L/I240V (the mutant shows phosphoribosylanthranilate isomerase activity) [Evran 2012]; D13N/F22C/T24A/K35E/D56N/P62S/G98C/L177D/Q210L (the mutant shows phosphoribosylanthranilate isomerase activity) [Evran 2012]; D13N/F22C/T24A/T39A/D60N/G61S/P62S/N66S/E90K/G98C/L177D/Q210L/A222T/I240V (the mutant shows phosphoribosylanthranilate isomerase activity) [Evran 2012]; F22C/T24A/K35E/D56N/P62S/E90K/G98C (the mutant shows phosphoribosylanthranilate isomerase activity) [Evran 2012]; F22C/T24A/K35E/D56N/P62S/E90K/L144I/L177D/I240V (the mutant shows phosphoribosylanthranilate isomerase activity) [Evran 2012]; F22C/T24A/K35E/T39A/D56N/G61S/E90K/G98C/L177D/Q210L/I240V (the mutant shows phosphoribosylanthranilate isomerase activity) [Evran 2012]; F22Y/T39A/G61S/G98C/D161V/Y203N/A222T (the mutant shows phosphoribosylanthranilate isomerase activity) [Evran 2012]; L166A (mutation in beta-subunit, 3fold increase in catalytic efficiency with L-threonine as substrate, decrease in efficiency with L-serine) [Francis 2017]; L166V (mutation in beta-subunit, 7fold increase in catalytic efficiency with L-threonine as substrate, decrease in efficiency with L-serine) [Francis 2017]
Subunits in Salmonella enterica subsp. enterica serovar Typhimurium: sequence alignment of alpha-subunit [Crawford 1987]; activities of alpha and beta subunits are coordinated by allosteric interactions [Miles 1995]; tetramer (alpha2beta2 enzyme complex) [Nibeilliu 2004, Weber-Ban 2001, Ferrari 2001, Hur 2002, Ferrari 2003, Marabotti 2000, Raboni 2003, Schiaretti 2004]; crystal structure analysis, structure-function relationship, overview [Bahar 1999]; tetramer (alpha2beta2 complex) [Bahar 1999, Fan 1999, Fan 2000a, Rondard 2000, Miles 2001, Ro 1999a, Fan 2000b, Mozzarelli 2000, Marabotti 2001, Kulik 2002]; tetramer (alpha2beta2 complex, structure model) [Woehl 1999a]; conformational states, overview, subunit dissociation in presence of guanidinium hydrochloride [Fan 1999]; structure and conformation regulating the activity and allosteric communication in the enzyme complex, modeling of the high activity closed form and the low activity open form dependent on temperature, conversion from the open to the closed form at high temperature [Fan 2000a]; structure models [Weber-Ban 2001]; salt-bridges extending between the subunits involve alphaAsp56, betaLys167, beta-Asp305, and betaR141 [Ferrari 2003]; three-dimensional structure of the alphaloop6 in the closed conformation with hydrogen bond between Gly181 ans Ser178 [Raboni 2003]; structural analysis, wild-type and mutant beta-subunit dimers, hairpin loop in the beta-subunit, overview [Rondard 2000]; tetramer (alpha2beta2 complex, structure-function relationship) [Ro 1999b]; structure and conformation regulating the activity and allosteric communication in the enzyme complex, modeling of the high activity closed form and the low activity open form [Fan 2000b]; tetramer (alpha2beta2 complex, structural organization) [Weyand 2000]; tetramer (X-ray crystallography, consists of an alpha2beta2 bienzyme complex with alphabeta dimeric units assembled as the tetrameric species via the beta-beta subunit interface, each alpha-subunit catalyzes the cleavage of 3-indole-D-glycerol 3'-phosphate to indole and D-glyceraldehyde 3-phosphate, the pyridoxal phosphate requiring beta-subunit catalyzes a beta-replacement reaction in which indole replaces the hydroxyl of L-Ser, giving L-Trp) [Ngo 2007a]; heterodimer (x-ray crystallography) [Mozzarelli 1989]; structure and conformation of the alpha/beta-complex, the isolated monomers show structural flexibility versus the alpha/beta-dimeric unit, H-bond formations in different states, overview [Fatmi 2010]
Subunits in Salmonella enterica subsp. enterica serovar Typhimurium: heterotetramer [Miles 2013]
Molecular weight in Salmonella enterica subsp. enterica serovar Typhimurium: 29000 Da (SDS-PAGE) [Yang 2007]
pH optimum in Salmonella enterica subsp. enterica serovar Typhimurium: 7.8 (assay at) [Nibeilliu 2004, Woehl 1999a, Woehl 1999b, Fan 1999, Fan 2000a, Ferrari 2001, Ferrari 2003, Marabotti 2000, Rondard 2000, Mozzarelli 2000]; 7.5 (wild-type) [Ro 1999b]; 8.8 (mutant H86L) [Ro 1999b]
pH range in Salmonella enterica subsp. enterica serovar Typhimurium: pH-profiling, pH-dependence of the beta-reaction in absence or presence of Na+, Cs+, K+, influence of monovalent cations in combination with alpha-subunit ligand indole-acetylglycine, overview [Schiaretti 2004]; 6-9 (beta-reaction is biphasic) [Schiaretti 2004]; 6-10 [Raboni 2007]
Temperature optimum in Salmonella enterica subsp. enterica serovar Typhimurium: 25 °C (assay at) [Woehl 1999a, Woehl 1999b, Fan 1999, Ferrari 2001, Ferrari 2003, Rondard 2000]; 20 °C (assay at) [Marabotti 2000, Mozzarelli 2000, Schiaretti 2004]; 37 °C (assay at) [Ro 1999b, Fan 2000b]
Temperature range in Salmonella enterica subsp. enterica serovar Typhimurium: 5-50 °C (thermodynamic analysis of the conformational change conditions and the effects of monovalent ions and effector DL-alpha-glycderol 3-phosphate) [Fan 2000a]; temperature-dependent changes in equilibrium distribution of enzyme-substrate intermediates and in primary kinetic isotope effect, D56 and K167 are involved [Fan 2000b]
Thermal stability in Salmonella enterica subsp. enterica serovar Typhimurium: ligands that promote subunit association (L-Ser, L-Trp, D-Trp) raise the inactivation temperature of alpha subunit [Miles 1995]; denaturation temperatures of alpha subunit [Miles 1995]
Stability in Salmonella enterica subsp. enterica serovar Typhimurium: binding of allosteric ligands stabilizes the enzyme's conformation [Fan 1999]; in the presence of monovalent cations, osmolytes have only minor effects on activity and allosteric equilibria, but 1 M betaine stabilizes the Trp synthase-L-Ser-indoline complex against apparent pressure-induced subunit dissociation [Phillips 2012]
Storage in Salmonella enterica subsp. enterica serovar Typhimurium: -20°C, beta subunit, 50 mM sodium bicine buffer, pH 7.8, 1 mM EDTA, 0.04 mM pyridoxal 5'-phoshate, 2 mM DTT [Yang 1992]; -75°C, or liquid N2, alpha subunit [Yang 1992]
Crystal structure in Salmonella enterica subsp. enterica serovar Typhimurium: structure and function of alpha subunit, beta subunit, alpha2beta2 complex [Miles 1995]; crystal structure [Hyde 1988]; purified recombinant enzyme in complex with potential alpha-reaction phosphonate inhibitors, 5-10 mg/ml protein mixed with 1 mM inhibitor, in 50 mM bicine, 1 mM Na-EDTA, 0.8-1.5 mM spermine, 12% PEG 4000, to pH 7.8 with NaOH, X-ray diffraction structure determination and analysis at 2.3 A resolution or higher [Sachpatzidis 1999]; purified recombinant wild-type enzyme alone or in complex with alpha-subunit substrate analogue indole propanol phosphate, 10 mg/ml in 50 mM bicine, pH 7.8, 10 mM Na-EDTA, 0.02 mM pyridoxal 5'-phosphate, 1 mM dithioerythritol, in the dark at room temperature, hanging drop method, equal volumes of protein and reservoir solution, the latter containing 50 mM bicine, pH 7.8, 5 mM dithioerytritol, 5 mM Na-EDTA, 0.1 mM pyridoxal 5'-phosphate, 2 mM spermine, 2 mM NaN3, and 8-12% w/v PEG 8000, with or without 7 mM indole propanol phosphate, X-ray diffraction structure determination and analysis at 1.4 A resolution, structure modeling [Weyand 1999]; crystallization of wild-type and mutant S178P in presence or absence of alpha-subunit ligands, structure comparison [Raboni 2003]; purified mutant A169L/C170W complexed with the alpha-active site substrate analogue 5-fluoro-indole-propanol-phosphate, X-ray diffraction structure determination and analysis at 2.25 A resolution [Weyand 2000]; purified recombinant enzyme complex, structure determination and analysis [Mozzarelli 2000]; hanging drop method, 10 mg/ml purified recombinant mutant S178P enzyme in 50 mM bicine, pH 7.8, with equal volume of reservoir solution: 50 mM bicine, 1 mM EDTA, 12% w/v PEG 8000, 1.4 mM spermine, pH 7.8, 21°C, structure determination and functional investigation by polarized absorption microspectrophotometry [Marabotti 2001]; purified enzyme complexed with allosteric effectors indole-3-acetylglycine and indole-3-acetyl-L-aspartic acid, hanging drop method, in the dark at room temperature, equal volumes of protein and reservoir solution, the latter containing 9-12% PEG 8000, 1.5 mM spermine, 1 mM EDTA, 50 mM bicine, pH 7.8, X-ray diffraction structure determination and analysis at 2.5 A resolution, modeling [Weyand 2002]; crystallization of wild-type enzyme alone and complexed with L-serine and 3-indolylpropanol 3'-phosphate, and of mutant T183V complexed with L-serine, 1-(indol-3-yl)glycerol 3-phosphate, and 3-indolylpropanol 3'-phosphate, hanging drop method in the dark at room temperature, equal volumes of protein solution, containing 10 mg/ml protein, 50 mM Na-bicine, pH 7.8, 10 mM Na-EDTA, 1 mM dithioerythritol, 0.02 mM pyridoxal 5'-phosphate, and of reservoir solution, containing 50 mM Na-bicine, pH 7.8, 5 mM dithioerythritol, 5 mM Na-EDTA, 0.1 mM pyridoxal 5'-phosphate, 2 mM spermine, 8-12% w/v PEG 8000, X-ray diffraction structure determination and analysis at different resolutions 1.45-2.3 A, comparison of crystal structures of the different complexes [Kulik 2002]
Crystal structure in Salmonella enterica subsp. enterica serovar Typhimurium: crystal structures of the alpha-subunit of tryptophan synthase alone and in the alpha2beta2 complex [Kulik 2005]; soaking native crystals for 10 min in a solution containing 90 mM Bis-Tris-propane (pH 7.8), 150 mM NaCl, 15% (w/v) PEG 8000, and 20% glycerol [Ngo 2007a]; hanging drop vapour diffusion method [Ngo 2007b]; vapor diffusion method, using 1 mM dithiothreitol, 0.04% (w/v) NaN3, and 12% (w/v) polyethylene glycol 8000 [Mozzarelli 1989]; structures of tryptophan synthase crystallized with varying numbers of amphipathic N-(4'-trifluoromethoxybenzoyl)-2-aminoethyl phosphate. One of the ligands threads into the tunnel from the beta-site and reveals a distinct hydrophobic region. The N-(4'-trifluoromethoxybenzoyl)-2-aminoethyl phosphate phosphoryl group fits into a polar pocket of the beta-subunit active site. One portion of the tunnel binds clusters of water molecules, whereas waters are not observed in the nonpolar N-(4'-trifluoromethoxybenzoyl)-2-aminoethyl phosphate binding region of the tunnel. Hydrophobic molecules can freely diffuse between the alpha- and beta-sites via the tunnel, while water does not. Exclusion of water may serve to inhibit reaction of water with the alpha-aminoacrylate intermediate to form ammonium ion and pyruvate [Hilario 2016]; in complex with inhibitor N-(4'-trifluoro-methoxybenzenesulfonyl)-2-amino-ethyl phosphate [Caulkins 2016]; single-molecule stochastic model of the enzyme, with the transition state constants deduced from the experimental data available. The model yields direct theoretical evidence for intramolecular synchronization phenomena [Loutchko 2016]; molecular dynamics simulations. The unprotonated pyridine nitrogen can form an H-bond with Ser377, which stabilizes the PLP ring structure. When the pyridoxyl phenolic oxygen is unprotonated, the polar side chain of Gln114 moves toward the negatively charged oxygen, which affects the movements of the water molecules around the active site and induces the switch to the open conformation of the beta subunit. The carboxylate oxygens typically form stable H-bonds with Thr110, Gly111, and His115 [Huang 2016]
Cloning in Salmonella enterica subsp. enterica serovar Typhimurium: expression in Escherichia coli [Yang 1992]; coexpression of trpA and trp, encoding the alpha- and beta-subunit of the enzyme in Escherichia coli strain CB149 lacking the trp operon [Nibeilliu 2004]; expression of wild-type enzyme complex and of the beta-subunit dimer in Escherichia coli CB149 [Fan 1999]; expression of wild-type and mutants enzymes in Escherichia coli [Raboni 2003]; expression of the enzyme complex in Escherichia coli [Mozzarelli 2000]; expressionof mutant S178P in Escherichia coli [Marabotti 2001]; expressed in Escherichia coli [Phillips 2008a, Phillips 2012]; expressed in CB149 cells [Yang 2007]; tryptophan synthase alpha2beta2 complex from Salmonella typhimurium is prepared from Escherichia coli containing the plasmid pEBA-10 [Phillips 2008b]; expressed in Escherichia coli BL21(DE3) cells [Axe 2013]; expressed in Escherichia coli T7-express cells [Evran 2012]
Purification in Salmonella enterica subsp. enterica serovar Typhimurium: alpha2beta2 holoenzyme, beta2 holoenzyme, beta2 apoenzyme, alpha subunit [Miles 1987]; alpha subunit [Yang 1992]; beta subunit [Yang 1992]; recombinant alpha- and beta-subunits coexpressed in Escherichia coli, separation of alpha-subunit from beta-subunit by acid precipitation of the beta-subunit at pH 4.5, separation beta-subunit from alpha-subunit by heat denaturation of the alpha-subunit at 63°C and pH 7.8 [Nibeilliu 2004]; recombinant wild-type enzyme complex and of the beta-subunit dimer from Escherichia coli CB149 [Fan 1999]; recombinant enzyme complex from Escherichia coli [Mozzarelli 2000]; recombinant mutant S178P from Escherichia coli [Marabotti 2001]; PD-10 column chromatography, desalting [Phillips 2008a]; Q-Sepharose column chromatography and gel filtration [Axe 2013]; Ni-chelate affinity column chromatography [Evran 2012]
Application in Salmonella enterica subsp. enterica serovar Typhimurium: biotechnology (enzyme is a target for structure-based design of herbicides) [Sachpatzidis 1999]; analysis (the enzyme complex is a model enzyme for understanding allosteric regulation) [Marabotti 2001]; synthesis (the reaction of mutant L166V with L-amino acid oxidase, halogenase enzymes and palladium chemocatalysts provides access to further D-configured and regioselectively halogenated or arylated beta-methyltryptophan derivatives) [Francis 2017]
Names used in Salmonella enterica subsp. enterica serovar Typhimurium: TRPS [Sachpatzidis 1999, Weyand 1999, Bahar 1999, Weyand 2000, Weyand 2002, Kulik 2002, Kulik 2005, Spyrakis 2006, Fatmi 2010, Francis 2017]; TSase [Rondard 2000]; TS [Schiaretti 2004]; Trp synthase [Phillips 2005, Phillips 2008a, Phillips 2012]; alpha2beta2 tryptophan synthase (consists of an alpha2beta2 bienzyme complex with alphabeta dimeric units assembled as the tetrameric species via the beta-beta subunit interface, each alpha-subunit catalyzes the cleavage of 3-indole-D-glycerol 3'-phosphate to indole and D-glyceraldehyde 3-phosphate, the pyridoxal phosphate requiring beta-subunit catalyzes a beta-replacement reaction in which indole replaces the hydroxyl of L-Ser, giving L-Trp) [Ngo 2007a]; alpha2beta2 tryptophan synthase [Ngo 2007b]; alphaTS (alpha subunit of tryptophan synthase) [Yang 2007]; tryptophan synthase [Phillips 2008b, Phillips 2010, Dierkers 2009]; tryptophan synthase alpha2beta2 complex [Mozzarelli 1989]; alphaTS (alpha-subunit of tryptophan synthase) [Axe 2013]; TrpA [Evran 2012, Huang 2016]; tryptophan synthase alpha-subunit [Evran 2012]; TrpA (alpha-subinit) [Hilario 2016]; TrpA (alpha-chain) [Caulkins 2016]

References:
[Crawford 1987] Crawford, I.P.; Niermann, T.; Kirschner, K. Prediction of secondary structure by evolutionary comparison: application to the alpha-subunit of tryptophan synthase (1987), Proteins Struct. Funct. Genet., 2, 118-129.
[Miles 1987] Miles, E.W.; Bauerle, R.; Ahmed S.A. Tryptophan synthase from Escherichia coli and Salmonella thyphimurium (1987), Methods Enzymol., 142, 398-414.
[Miles 1995] Miles, E.W. Tryptophan synthase, structure, function, and protein engineering (1995), Subcell. Biochem., 24, 207-254.
[Hyde 1988] Hyde, C.C.; Ahmed, S.A.; Padlan, E.A.; Miles, E.W.; Davies, D.R. Three-dimensional structure of the tryptophan synthase alpha2beta2 multienzyme complex from Salmonella typhimurium (1988), J. Biol. Chem., 263, 17857-17871.
[Yang 1992] Yang, X.J.; Ruvinov, S.B.; Miles, E.W. Overexpression and purification of separate tryptophan synthase alpha and beta subunits from Salmonella typhimurium (1992), Protein Expr. Purif., 3, 347-354.
[Nibeilliu 2004] Nibeilliu, M.E.; Malthouse, J.P. The stereospecificity and catalytic efficiency of the tryptophan synthase catalysed exchange of the alpha-protons of amino acids (2004), Biochem. J., 381, 847-852.
[Sachpatzidis 1999] Sachpatzidis, A.; Dealwis, C.; Lubetsky, J.B.; Liang, P.H.; Anderson, K.S.; Lolis, E. Crystallographic studies of phosphonate-based alpha-reaction transition-state analogues complexed to tryptophan synthase (1999), Biochemistry, 38, 12665-12674.
[Weyand 1999] Weyand, M.; Schlichting, I. Crystal structure of wild-type tryptophan synthase complexed with the natural substrate indole-3-glycerol phosphate (1999), Biochemistry, 38, 16469-16480.
[Bahar 1999] Bahar, I.; Jernigan, R.L. Cooperative fluctuations and subunit communication in tryptophan synthase (1999), Biochemistry, 38, 3478-3490.
[Woehl 1999a] Woehl, E.; Dunn, M.F. Mechanisms of monovalent cation action in enzyme catalysis: the first stage of the tryptophan synthase beta-reaction (1999), Biochemistry, 38, 7118-7130.
[Woehl 1999b] Woehl, E.; Dunn, M.F. Mechanisms of monovalent cation action in enzyme catalysis: the tryptophan synthase alpha-, beta-, and alphabeta-reactions (1999), Biochemistry, 38, 7131-7141.
[Fan 1999] Fan, Y.X.; McPhie, P.; Miles, E.W. Guanidine hydrochloride exerts dual effects on the tryptophan synthase alpha2beta2 complex as a cation Activator and as a modulator of the active site conformation (1999), Biochemistry, 38, 7881-7890.
[Fan 2000a] Fan, Y.X.; McPhie, P.; Miles, E.W. Regulation of tryptophan synthase by temperature, monovalent cations, and an allosteric ligand. Evidence from Arrhenius plots, absorption spectra, and primary kinetic isotope effects (2000), Biochemistry, 39, 4692-4703.
[Weber-Ban 2001] Weber-Ban, E.; Hur, O.; Bagwell, C.; Banik, U.; Yang, L.H.; Miles, E.W.; Dunn, M.F. Investigation of allosteric linkages in the regulation of tryptophan synthase: the roles of salt bridges and monovalent cations probed by site-directed mutation, optical spectroscopy, and kinetics (2001), Biochemistry, 40, 3497-3511.
[Ferrari 2001] Ferrari, D.; Yang, L.H.; Miles, E.W.; Dunn, M.F. BetaD305A mutant of tryptophan synthase shows strongly perturbed allosteric regulation and substrate specificity (2001), Biochemistry, 40, 7421-7432.
[Hur 2002] Hur, O.; Niks, D.; Casino, P.; Dunn, M.F. Proton transfers in the beta-reaction catalyzed by tryptophan synthase (2002), Biochemistry, 41, 9991-10001.
[Ferrari 2003] Ferrari, D.; Niks, D.; Yang, L.H.; Miles, E.W.; Dunn, M.F. Allosteric communication in the tryptophan synthase bienzyme complex: roles of the beta-subunit aspartate 305-arginine 141 salt bridge (2003), Biochemistry, 42, 7807-7818.
[Marabotti 2000] Marabotti, A.; Cozzini, P.; Mozzarelli, A. Novel allosteric effectors of the tryptophan synthase alpha(2)beta(2) complex identified by computer-assisted molecular modeling (2000), Biochim. Biophys. Acta, 1476, 287-299.
[Raboni 2003] Raboni, S.; Pioselli, B.; Bettati, S.; Mozzarelli, A. The molecular pathway for the allosteric regulation of tryptophan synthase (2003), Biochim. Biophys. Acta, 1647, 157-160.
[Rondard 2000] Rondard, P.; Bedouelle, H. Mutational scanning of a hairpin loop in the tryptophan synthase beta-subunit implicated in allostery and substrate channeling (2000), Biol. Chem., 381, 1185-1193.
[Miles 2001] Miles, E.W. Tryptophan synthase: a multienzyme complex with an intramolecular tunnel (2001), Chem. Rec., 1, 140-151.
[Ro 1999a] Ro, H.S.; Wilson Miles, E. Catalytic mechanism of the tryptophan synthase alpha(2)beta(2) complex. Effects of pH, isotopic substitution, and allosteric ligands (1999), J. Biol. Chem., 274, 31189-31194.
[Ro 1999b] Ro, H.S.; Miles, E.W. Structure and function of the tryptophan synthase alpha(2)beta(2) complex. Roles of beta subunit histidine 86 (1999), J. Biol. Chem., 274, 36439-36445.
[Fan 2000b] Fan, Y.X.; McPhie, P.; Miles, E.W. Thermal repair of tryptophan synthase mutations in a regulatory intersubunit salt bridge. Evidence from Arrhenius plots, absorption spectra, and primary kinetic isotope effects (2000), J. Biol. Chem., 275, 20302-20307.
[Weyand 2000] Weyand, M.; Schlichting, I. Structural basis for the impaired channeling and allosteric inter-subunit communication in the beta A169L/beta C170W mutant of tryptophan synthase (2000), J. Biol. Chem., 275, 41058-41063.
[Mozzarelli 2000] Mozzarelli, A.; Peracchi, A.; Rovegno, B.; Dale, G.; Rossi, G.L.; Dunn, M.F. Effect of pH and monovalent cations on the formation of quinonoid intermediates of the tryptophan synthase alpha2beta2 complex in solution and in the crystal (2000), J. Biol. Chem., 275, 6956-6962.
[Marabotti 2001] Marabotti, A.; De Biase, D.; Tramonti, A.; Bettati, S.; Mozzarelli, A. Allosteric communication of tryptophan synthase. Functional and regulatory properties of the beta S178P mutant (2001), J. Biol. Chem., 276, 17747-17753.
[Weyand 2002] Weyand, M.; Schlichting, I.; Marabotti, A.; Mozzarelli, A. Crystal structures of a new class of allosteric effectors complexed to tryptophan synthase (2002), J. Biol. Chem., 277, 10647-10652.
[Schiaretti 2004] Schiaretti, F.; Bettati, S.; Viappiani, C.; Mozzarelli, A. pH dependence of tryptophan synthase catalytic mechanism. I. The first stage, the beta-elimination reaction (2004), J. Biol. Chem., 279, 29572-29582.
[Kulik 2002] Kulik, V.; Weyand, M.; Seidel, R.; Niks, D.; Arac, D.; Dunn, M.F.; Schlichting, I. On the role of alphaThr183 in the allosteric regulation and catalytic mechanism of tryptophan synthase (2002), J. Mol. Biol., 324, 677-690.
[Phillips 2005] Phillips, R.S.; Miles, E.W.; Holtermann, G.; Goody, R.S. Hydrostatic pressure affects the conformational equilibrium of Salmonella typhimurium tryptophan synthase (2005), Biochemistry, 44, 7921-7928.
[Kulik 2005] Kulik, V.; Hartmann, E.; Weyand, M.; Frey, M.; Gierl, A.; Niks, D.; Dunn, M.F.; Schlichting, I. On the structural basis of the catalytic mechanism and the regulation of the alpha subunit of tryptophan synthase from Salmonella typhimurium and BX1 from maize, two evolutionarily related enzymes (2005), J. Mol. Biol., 352, 608-620.
[Phillips 2008a] Phillips, R.S.; McPhie, P.; Miles, E.W.; Marchal, S.; Lange, R. Quantitative effects of allosteric ligands and mutations on conformational equilibria in Salmonella typhimurium tryptophan synthase (2008), Arch. Biochem. Biophys., 470, 8-19.
[Raboni 2007] Raboni, S.; Mozzarelli, A.; Cook, P.F. Control of ionizable residues in the catalytic mechanism of tryptophan synthase from Salmonella typhimurium (2007), Biochemistry, 46, 13223-13234.
[Ngo 2007a] Ngo, H.; Harris, R.; Kimmich, N.; Casino, P.; Niks, D.; Blumenstein, L.; Barends, T.R.; Kulik, V.; Weyand, M.; Schlichting, I.; Dunn, M.F. Synthesis and characterization of allosteric probes of substrate channeling in the tryptophan synthase bienzyme complex (2007), Biochemistry, 46, 7713-7727.
[Ngo 2007b] Ngo, H.; Kimmich, N.; Harris, R.; Niks, D.; Blumenstein, L.; Kulik, V.; Barends, T.R.; Schlichting, I.; Dunn, M.F. Allosteric regulation of substrate channeling in tryptophan synthase: modulation of the L-serine reaction in stage I of the beta-reaction by alpha-site ligands (2007), Biochemistry, 46, 7740-7753.
[Spyrakis 2006] Spyrakis, F.; Raboni, S.; Cozzini, P.; Bettati, S.; Mozzarelli, A. Allosteric communication between alpha and beta subunits of tryptophan synthase: Modelling the open-closed transition of the alpha subunit (2006), Biochim. Biophys. Acta, 1764, 1102-1109.
[Yang 2007] Yang, X.; Vadrevu, R.; Wu, Y.; Matthews, C.R. Long-range side-chain-main-chain interactions play crucial roles in stabilizing the (betaalpha)8 barrel motif of the alpha subunit of tryptophan synthase (2007), Protein Sci., 16, 1398-1409.
[Phillips 2008b] Phillips, R.S.; Miles, E.W.; McPhie, P.; Marchal, S.; Georges, C.; Dupont, Y.; Lange, R. Pressure and temperature jump relaxation kinetics of the conformational change in Salmonella typhimurium tryptophan synthase L-serine complex: large activation compressibility and heat capacity changes demonstrate the contribution of solvation (2008), J. Am. Chem. Soc., 130, 13580-13588.
[Phillips 2010] Phillips, R.S.; Miles, E.W.; McPhie, P.; Marchal, S.; Lange, R.; Holtermann, G.; Goody, R.S. Effects of hydrostatic pressure on the conformational equilibrium of tryptophan synthase from Salmonella typhimurium (2010), Ann. N. Y. Acad. Sci., 1189, 95-103.
[Dierkers 2009] Dierkers, A.T.; Niks, D.; Schlichting, I.; Dunn, M.F. Tryptophan synthase: structure and function of the monovalent cation site (2009), Biochemistry, 48, 10997-11010.
[Mozzarelli 1989] Mozzarelli, A.; Peracchi, A.; Rossi, G.; Ahmed, S.; Miles, E. Microspectrophotometric studies on single crystals of the tryptophan synthase alpha 2 beta 2 complex demonstrate formation of enzyme-substrate intermediates (1989), J. Biol. Chem., 264, 15774-15780.
[Fatmi 2010] Fatmi, M.Q.; Chang, C.A. The role of oligomerization and cooperative regulation in protein function: the case of tryptophan synthase (2010), PLoS Comput. Biol., 6, e1000994.
[Phillips 2012] Phillips, R.S.; Wang, A.K.; Marchal, S.; Lange, R. Effects of pressure and osmolytes on the allosteric equilibria of Salmonella typhimurium tryptophan synthase (2012), Biochemistry, 51, 9354-9363.
[Miles 2013] Miles, E.W. The tryptophan synthase alpha2beta2 complex: a model for substrate channeling, allosteric communication, and pyridoxal phosphate catalysis (2013), J. Biol. Chem., 288, 10084-10091.
[Axe 2013] Axe, J.M.; Boehr, D.D. Long-range interactions in the ? subunit of tryptophan synthase help to coordinate ligand binding, catalysis, and substrate channeling (2013), J. Mol. Biol., 425, 1527-1545.
[Evran 2012] Evran, S.; Telefoncu, A.; Sterner, R. Directed evolution of (??)(8)-barrel enzymes: establishing phosphoribosylanthranilate isomerisation activity on the scaffold of the tryptophan synthase ?-subunit. (2012), Protein Eng., 25, 285-293.
[Hilario 2016] Hilario, E.; Caulkins, B.; Huang, Y.; You, W.; Chang, C.; Mueller, L.; Dunn, M.; Fan, L. Visualizing the tunnel in tryptophan synthase with crystallography Insights into a selective filter for accommodating indole and rejecting water (2016), Biochim. Biophys. Acta, 1864, 268-279 .
[Francis 2017] Francis, D.; Winn, M.; Latham, J.; Greaney, M.; Micklefield, J. An engineered tryptophan synthase opens new enzymatic pathways to beta-methyltryptophan and derivatives (2017), ChemBioChem, 18, 382-386 .
[Caulkins 2016] Caulkins, B.; Young, R.; Kudla, R.; Yang, C.; Bittbauer, T.; Bastin, B.; Hilario, E.; Fan, L.; Marsella, M.; Dunn, M.; Mueller, L. NMR crystallography of a carbanionic intermediate in tryptophan synthase chemical structure, tautomerization, and reaction specificity (2016), J. Am. Chem. Soc., 138, 15214-15226 .
[Loutchko 2016] Loutchko, D.; Gonze, D.; Mikhailov, A. Single-molecule stochastic analysis of channeling enzyme tryptophan synthase (2016), J. Phys. Chem. B, 120, 2179-2186 .
[Huang 2016] Huang, Y.; You, W.; Caulkins, B.; Dunn, M.; Mueller, L.; Chang, C. Protonation states and catalysis Molecular dynamics studies of intermediates in tryptophan synthase (2016), Protein Sci., 25, 166-183 .